Working model of bladder dysfunction in PD
Animal Model for Lower Urinary Tract Dysfunction in Parkinson’s Disease. Takeya Kitta, et al. Int J Mol Sci. 2020 Sep;21(18):6520. PMC7554934, F3

Working model of bladder dysfunction in PD. A hypothetical diagram demonstrates a working model of bladder dysfunction in PD. Micturition reflex is controlled by spinobulbospinal pathways through PAG in the midbrain and PMC in the brainstem. This neural circuit is under the control of higher centers, including the anterior cingulate cortex (ACC) and other cortex regions. (Intact) Under normal conditions, tonic inhibition from ACC suppresses the micturition reflex. Tonic firing (+) of dopaminergic neurons in the substantia nigra pars compacta (SN) activates the dopamine D1 receptors expressed on GABAergic inhibitory neurons in the striatum to induce tonic GABAergic inhibition (−) of the micturition reflex at the level of PAG. At the same time, D1 receptor stimulation suppresses the activity of adenosinergic neurons, which exert an excitatory effect on micturition via adenosine A2A receptors (+). (Parkinson‘s disease) In PD, dopaminergic neurons in the SN are lost (lesion), leading to the loss of dopamine D1 receptors activation (D1 (loss of activation)), which results in reduced activation inhibitory GABAergic neurons in the striatum (GABA (loss of inhibition)). At the same time, reduced D1 receptor stimulation enhances the adenosinergic mechanism to stimulate adenosine A2A receptors (A2A stimulation (++)), leading to facilitation of the spinobulbospinal pathway controlling the micturition reflex pathway. Administration of dopamine D1 receptor agonist (SKF 38393) can restore the GABAergic nerve activity and suppress A2A receptor-mediated activation to reduce bladder overactivity in PD. Furthermore, administration of adenosine A2A antagonists (ZM241385 or istradefylline) can suppress A2A receptor-mediated activation of the micturition reflex to reduce bladder overactivity in PD. Dopamine D2 receptors (D2 (+)) expressed in the spinal cord enhances the micturition reflex.
